MNXR200585: pyridoxal kinase

Reaction: H(+) (MNXM1) + 4-deoxypyridoxine 5'-phosphate (MNXM37424) + ADP (MNXM40333) = 4-deoxypyridoxine (MNXM37423) + ATP (MNXM3)
Mass and charge balanced.
EC numbers: 2.7.1.35 (pyridoxal kinase)

The same reaction in each source database:
- MetaCyc RXN0-7436: ATP + 4-deoxypyridoxine => ADP + 4-deoxypyridoxine 5'-phosphate + H+
